P2RY2 (purinergic receptor P2Y, G-protein coupled, 2)
Signalling relations curated in SPIKE. Organism: Homo sapiens.

- Member of: Rhodopsin-delta (family)
- Interacts with: ITGB5 (IP) [PMID 16189514]; CD47 (IP) [PMID 16189514]; NHERF1 [PMID 9671706]